Reaction: beta-D-galactosyl-(1->3)-N-acetyl-D-galactosamine + [Protein]-L-serine = Thomsen-Friedenreich antigen + H2O
Not balanced or not checked.
Compounds:
- beta-D-galactosyl-(1->3)-N-acetyl-D-galactosamine (MNXM5638; chebi:546807), C14H25NO11, charge 0, SMILES CC(=O)N[C@H]1C(O)O[C@H](CO)[C@H](O)[C@@H]1O[C@@H]1O[C@H](CO)[C@H](O)[C@H](O)[C@H]1O
- [Protein]-L-serine (MNXM728740; keggC:C02189), C4H6N2O3*2, charge 0, SMILES [*]NC(=O)[C@H](CO)NC([*])=O
- Thomsen-Friedenreich antigen (MNXM730675; keggG:G00024)
- H2O (WATER; mnx:WATER), H2O, charge 0, SMILES [H]O[H]

The same reaction in each source database:
- KEGG: Thomsen-Friedenreich antigen + H2O <=> G10607 + [Protein]-L-serine

Names: endo-alpha-N-acetylgalactosaminidase
EC numbers: 3.2.1.97 (endo-alpha-N-acetylgalactosaminidase)
Source identifiers: KEGG R06140
MetaNetX MNXR148790
